Pathway figure: My career as an immunoglycobiologist
Paper: My career as an immunoglycobiologist. Donald M. MARCUS. Proc Jpn Acad Ser B Phys Biol Sci. 2013 Jun 11;89(6):257-269. PMC3749794, F1

Caption: Pathways for the biosynthesis and recycling of sphingolipids. De novo synthesis of dihydroceramide and ceramide take place in pathway 1, which is inhibited by β-chloroalanine. In pathway 2, sphingosine and sphinganine produced by hydrolysis of sphingolipids are reutilized for synthesis of sphingolipids. Fumonisin B1 inhibits pathways 1 and 2. In pathway 3, native or partially hydrolyzed glycosphingolipids recycle through the Golgi apparatus.
